Reaction catalysed:
- 3 reduced [flavodoxin] + 2 L-arginine + 4 O2 = 3 oxidized [flavodoxin] + 2 L-citrulline + 2 nitric oxide + 4 H2O + 5 H(+)
Rhea reactions: 3 reduced [flavodoxin] + 2 L-arginine + 4 O2 = 3 oxidized [flavodoxin] + 2 L-citrulline + 2 nitric oxide + 4 H2O + 5 H(+) (RHEA:52324)
Cofactors recorded on its proteins: heme (9), (6S)-5,6,7,8-tetrahydrofolate (8), (6R)-L-erythro-5,6,7,8-tetrahydrobiopterin (1)

Swiss-Prot proteins (9 in 9 organisms):
- Bacillus subtilis (strain 168): nos (O34453)
- Deinococcus radiodurans (strain ATCC 13939 / DSM 20539 / JCM 16871 / CCUG 27074 / LMG 4051 / NBRC 15346 / NCIMB 9279 / VKM B-1422 / R1): nos (Q9RR97)
- Staphylococcus aureus: nos (P0A004)
- Staphylococcus aureus (strain COL): nos (Q5HEK7)
- Staphylococcus aureus (strain MRSA252): nos (Q6GFE2)
- Staphylococcus aureus (strain MSSA476): nos (Q6G818)
- Staphylococcus aureus (strain MW2): nos (P0A094)
- Staphylococcus aureus (strain Mu50 / ATCC 700699): nos (P0A092)
- Staphylococcus aureus (strain N315): nos (P0A093)

This is EC 1.14.14.47, nitric-oxide synthase (flavodoxin).
Other names: nitric oxide synthetase; NO synthase
Class: Oxidoreductases (EC 1.-.-.-) > Acting on paired donors, with incorporation or reduction of molecular oxygen. The oxygen incorporated need not be derived from O2 (EC 1.14.-.-) > With reduced flavin or flavoprotein as one donor, and incorporation of one atom of oxygen (EC 1.14.14.-)
Comments:
- The enzyme, found in bacteria and archaea, consist of only an oxygenase domain and functions together with bacterial ferredoxins or flavodoxins.
- The orthologous enzymes from plants and animals also contain a reductase domain and use only NADPH as the electron donor (cf. EC 1.14.13.39).
- Formerly EC 1.14.13.165.
